Organism: Homo sapiens

Ligands in cell-cell communication lists:
- SERPINF1 (Pigment epithelium-derived factor): listed by ConnectomeDB2025, ICELLNET v2, LIANA consensus, NicheNet v2, connectomeDB2020; secreted ligand; PMID 25535841
- PCDHGB6 (Protocadherin gamma-B6): listed by Cellinker (via LIANA), NicheNet v2

Receptor: PLXDC1
Protein name: Plexin domain-containing protein 1